Kappa-type opioid receptor (gene OPRK1, UniProt Q2KIP6, BMDBP02669)

Organism: Bos taurus
Type: enzyme
General function: Involved in kappa-opioid receptor activity
Specific function: G-protein coupled opioid receptor that functions as receptor for endogenous alpha-neoendorphins and dynorphins, but has low affinity for beta-endorphins. Also functions as receptor for various synthetic opioids and for the psychoactive diterpene salvinorin A. Ligand binding causes a conformation change that triggers signaling via guanine nucleotide-binding proteins (G proteins) and modulates the activity of down-stream effectors, such as adenylate cyclase. Signaling leads to the inhibition of adenylate cyclase activity. Inhibits neurotransmitter release by reducing calcium ion currents and increasing potassium ion conductance. Plays a role in the perception of pain. Plays a role in mediating reduced physical activity upon treatment with synthetic opioids. Plays a role in the regulation of salivation in response to synthetic opioids. May play a role in arousal and regulation of autonomic and neuroendocrine functions (By similarity).

Associated metabolites:
Potassium